Reaction: 15,16-Dimethyltriacontanedioic acid ACP (C32:0 ACP) (MNXM147690) + acyl carrier protein = 2 palmitoyl-[acyl-carrier protein] (MNXM728536)
Not balanced or not checked.

The same reaction in each source database:
- BiGG: Acyl carrier protein + 15,16-Dimethyltriacontanedioic acid ACP (C32:0 ACP) = 2 Palmitoyl-ACP (n-C16:0ACP)

Names: Synthesis of 15,16-Dimethyltriacontanedioic acid (C32:0)

Source identifiers: BiGG FASC320
MetaNetX MNXR99427
